Candidate Homo sapiens genes, from OCR of the figure and alias matching: DYRK1A, CDKN1C, CDK1, FOXM1, CAT

Caption: The calcium-calmodulin-calcineurn-NFaT-DYRK1A pathway to human beta cell proliferation. Increases in intracellular calcium (Ca++), induced, for example, by glucose, sulfonylureas and the glucagon-like peptide-1 (GLP-1) family of drugs, activate calmodulin (CAM), which in turn activates the calcineurins (CnA and CnB). CnA and CnB form a phosphatase complex, which de-phosphorylates a number of substrates, including the NFaT family of transcription factors that, in their phosphorylated state, are tethered to 14-3-3 scaffold proteins in the cytoplasm. De-phosphorylation by calcineurin allows these transcription factors to translocate into the nuclear compartment, where they bind to and activate promoters of cyclins E and A, and cyclin-dependent kinase 1 (CDK1), and repress promoters of the cell cycle inhibitor genes, CDKN2A, CDKN2B and CDKN1C, encoding p16INK4, p15INK4 and p57Kip2, respectively. Collectively these events result in cell cycle entry. The kinase DYRK1A serves as the normal termination mechanism in this process by re-phosphorylating NFaT members. This results in their return to the cytoplasm, and return to quiescence. Thus, DYRK1A is the ‘brake’ on cell cycle entry or proliferation. Harmine, INDY, 5-iodo-tubericidin (5-IT) and GNF4877 are all inhibitors of DYRK1A and, in essence, function by disabling the DYRK1A ‘brake’, permitting continued proliferation [,,]. VDCC, voltage-dependent calcium channel. Figure adapted from []. This figure is available as part of a downloadable slideset
Paper: Advances in drug discovery for human beta cell regeneration. Esra Karakose, et al. Diabetologia. 2018 Aug;61(8):1693-1699. PMC6239977, Fig. 2
Pathway figure: Calcium-calmodulin-calcineurn-NFaT-DYRK1A pathway to human beta cell proliferation
